SO2282 regulon
Shewanella oneidensis MR-1, RegPrecise 3

Biological process: Metabolite transport
Regulator family: GntR/MocR
Regulator locus tag: SO2282
Regulog: SO2282 - Shewanellaceae
Regulator type: Transcription factor
Size: 2 genes in 2 operons
Method: comparative genomics reconstruction; positions are relative to the first gene's start codon

Regulated operons:
- SO2282. Sites: TATTGTACG-(0)-CATACAATT at -82 (score 8.1); TATTGTCAT-(1)-GGTACAATT at -7 (score 8.1). Genes: SO2282: Transcriptional regulator, GntR family.
- PF07690. Site: AATTGTTAC-(0)-CCTACAATT at -75 (score 7.2). Genes: PF07690 (SO2280): Drug resistance transporter, Bcr/CflA subfamily.
